Stickler syndrome, type 1
Organism: Homo sapiens
Source: DisGeNet, disease

Members (8):
1. COL11A1, COL11A2, COL2A1, COL9A1, COL9A2, COL9A3, GZF1, LOXL3